FMN regulon
Bacillus subtilis subsp. subtilis str. 168, RegPrecise 3

Biological process: Riboflavin biosynthesis
Effector: Flavin mononucleotide
Regulator family: RF00050
Regulog: FMN - Bacillales
Regulator type: RNA regulatory element
Size: 5 genes in 2 operons
Method: comparative genomics reconstruction; positions are relative to the first gene's start codon

Regulated operons:
- ribD-ribE-ribBA-ribH. Element: ATGAGCCGCTATGCA... at -131 (score 101.4). Genes: ribD (BSU23280): Diaminohydroxyphosphoribosylaminopyrimidine deaminase (EC 3.5.4.26) / 5-amino-6-(5-phosphoribosylamino)uracil reductase (EC 1.1.1.193); ribE (BSU23270): Riboflavin synthase alpha chain (EC 2.5.1.9); ribBA (BSU23260): 3,4-dihydroxy-2-butanone 4-phosphate synthase / GTP cyclohydrolase II (EC 3.5.4.25); ribH (BSU23250): 6,7-dimethyl-8-ribityllumazine synthase (EC 2.5.1.9).
- ribU. Element: AGGTTCATAAGCGTT... at -155 (score 122.7). Genes: ribU (BSU23050): Substrate-specific component RibU of riboflavin ECF transporter.
